Complex: SCF E3 ubiquitin ligase complex, FBXL15 variant
Organism: Homo sapiens
Complex Portal accession: CPX-2492
Also called: SCF-FBXL15 complex; CRL1-FBXL15 complex
Assembly: Heterotetramer

E3 ubiquitin ligase which catalyzes the transfer of ubiquitin from an E2 enzyme to a substrate bound to a substrate receptor by promoting the formation of an isopeptide bond between the Ub carboxy-terminus and specific lysine side chains on the substrate. SCF-FBXL15 target proteins include the E3 ubiquitin-protein ligase SMURF1 (Q9HCE7) which acts as a negative regulator of BMP signaling pathway. The complex thus plays a role in dorsal/ventral pattern formation and bone mass maintenance.

Properties: The cullin protein (CUL1) acts as an assembly factor that provides a scaffold for assembly of a RING box-domain protein (RBX1), the adaptor protein (SKP1) and a substrate receptor. CUL1 consists of an N-terminal helical region that adopts a long stalk-like structure and binds the SKP1-F box protein, and a C-terminal globular domain that binds RBX1. CUL1 binds the SKP1-F box protein complex through the N-terminal portion of its first cullin repeat interacting with both SKP1 and the F-box motif

Gene Ontology: SCF ubiquitin ligase complex (GO:0019005); ubiquitin binding (GO:0043130); ubiquitin protein ligase activity (GO:0061630); SCF-dependent proteasomal ubiquitin-dependent protein catabolic process (GO:0031146); regulation of BMP signaling pathway (GO:0030510)

Components:
- RBX1 (E3 ubiquitin-protein ligase RBX1, UniProt P62877), 1 copy
- SKP1 (S-phase kinase-associated protein 1, UniProt P63208), 1 copy
- CUL1 (Cullin-1, UniProt Q13616), 1 copy
- FBXL15 (F-box/LRR-repeat protein 15, UniProt Q9H469), 1 copy

EC: 2.3.2.27
PDB structures: 1LDJ
Evidence: physical interaction evidence used in manual assertion (ECO:0000353); intact:EBI-6946629
References: PMID 21572392, PMID 11961546, PMID 15520277, PMID 33234069, PMID 34445249